Relations of Homo sapiens NOTUM in Comparative Toxicogenomics Database, through Pathway Commons

NOTUM is affected by 2,3,7,8-tetrachlorodibenzodioxine [PMID 20106945, 21632981]; 2-palmitoylglycerol [PMID 37199045]; 4,4'-sulfonyldiphenol [PMID 31601247]; benzo[a]pyrene [PMID 27901495]; bisphenol A [PMID 30903817]; cisplatin [PMID 27594783]; cyclosporin A [PMID 20106945, 25562108]; niclosamide [PMID 36318118]; sulforaphane [PMID 31838189]; sunitinib [PMID 31533062]; valproic acid [PMID 29154799].